MNXR134942: 4-methyl-trans-pent-2-enoyl-ACP:NAD+ oxidoreductase (A-specific)

Reaction: NADH (MNXM10) + 4-methyl-trans-pent-2-enoyl-ACP (MNXM8150) = 4-methyl-pentanoyl-ACP (MNXM8148) + NAD(+) (MNXM8)
Not balanced or not checked.
Compounds:
- NADH (MNXM10; chebi:57945), C21H27N7O14P2, charge -2, SMILES NC(=O)C1=CN([C@@H]2O[C@H](COP(=O)([O-])OP(=O)([O-])OC[C@H]3O[C@@H](N4C=NC5=C4N=CN=C5N)[C@H](O)[C@@H]3O)[C@@H](O)[C@H]2O)C=CC1
- 4-methyl-trans-pent-2-enoyl-ACP (MNXM8150; seedM:cpd11548)
- 4-methyl-pentanoyl-ACP (MNXM8148; seedM:cpd11549)
- NAD(+) (MNXM8; chebi:57540), C21H26N7O14P2, charge -1, SMILES NC(=O)C1=CC=C[N+]([C@@H]2O[C@H](COP(=O)([O-])OP(=O)([O-])OC[C@H]3O[C@@H](N4C=NC5=C4N=CN=C5N)[C@H](O)[C@@H]3O)[C@@H](O)[C@H]2O)=C1
EC numbers: 1.3.1.0

The same reaction in each source database:
- ModelSEED rxn05445 (4-methyl-trans-pent-2-enoyl-ACP:NAD+ oxidoreductase (A-specific)): NADH + H+ + 4-methyl-trans-pent-2-enoyl-ACP = NAD + 4-methyl-pentanoyl-ACP
